Candidate Homo sapiens genes, from OCR of the figure and alias matching: RNF43, ZNRF3, CTNNB1, LRP6, LRP5, MYC, LGR5, GSK3B, CDK14, BCL9, TBP, APC

Caption: Inhibitors used for antitumoral therapy. (A) Agents targeting molecules of the WNT canonical pathway: (1) Targeting WNT ligands or agonists; (2) Porcupine specific inhibitors; (3) Blocking antibody targeting RSPO3; (4) Frizzled blocking agents; (5) Agents targeting LGR5; (6) GSK3β inhibitors; (7) Transcription complex inhibitors; (8) Agents targeting β-catenin expression. (B) Agents targeting molecules involved in drug resistance: (1) Inhibitors of the extrusion pump ABCB1; (2) Blocking antibodies targeting CD44. (C) Agents targeting molecules involved in immune evasion: (1) CD47 blocking agents; (2) Agents targeting SIRPα; (3) Agents targeting PD-1; (4) Agents targeting PD-L1. Created with BioRender.com.
Paper: WNT Signaling in Tumors: The Way to Evade Drugs and Immunity. Elena Martin-Orozco, et al. Front Immunol. 2019;10:2854. PMC6934036, F5
Pathway figure: Inhibitors used for antitumoral therapy
